A human disease entry

[Genes]
  RNF135 (ring finger protein 135)

The disease described above: Macrocephaly macrosomia facial dysmorphism syndrome
KEGG disease H01308
Category: Congenital malformation

Macrocephaly macrosomia facial dysmorphism syndrome is characterized by overgrowth, learning disability, and dysmorphic features. Mutations in RNF135 cause this syndrome.

[Classification]
  Human diseases in ICD-11 classification > 20 Developmental anomalies > Multiple developmental anomalies or syndromes > LD2C  Overgrowth syndromes

[Cross-references]
  ICD-11: LD2C
  ICD-10: Q87.3
  OMIM: 614192

[References]
  Douglas J et al. Mutations in RNF135, a gene within the NF1 microdeletion region, cause phenotypic abnormalities including overgrowth. Nat Genet 39:963-5 (2007) doi:10.1038/ng2083
